Type: protein
Organism: Homo sapiens

Curated causal relations that act on it:
- ERK1/2 (protein family: MAPK3, MAPK1) down-regulates [this protein] by phosphorylation at Ser1409 (SAPEDPTsPKRKMRR).
  Evidence (PMID 21087211; Homo sapiens, melanoma cell): Specifically, 14-3-3 binds to p90(rsk)-phosphorylated ser?_??_ Of capic?_A thereby modulating dna binding to its hmg (high-mobility group) box, whereas erk phosphorylations prevent binding of a c-terminal nls (nuclear localization sequence) to importin ?4 (kpna3)[...] These results suggest that erk phosphorylation of ser1382 and ser1409 masks the nls and prevents its binding to kpna3
- Gbeta (protein family: GNB5, GNB3, GNB1, GNB2, GNB4) down-regulates [this protein] by phosphorylation.
  Evidence (PMID 21087211; Homo sapiens, melanoma cell; inferred from 70% family members): Specifically, 14-3-3 binds to p90(rsk)-phosphorylated ser?_??_ Of capic?_A thereby modulating dna binding to its hmg (high-mobility group) box, whereas erk phosphorylations prevent binding of a c-terminal nls (nuclear localization sequence) to importin ?4 (kpna3)[...] These results suggest that erk phosphorylation of ser1382 and ser1409 masks the nls and prevents its binding to kpna3
- MAPK1 (Mitogen-activated protein kinase 1) down-regulates [this protein] by phosphorylation at Ser1409 (SAPEDPTsPKRKMRR).
  Evidence (PMID 21087211; Homo sapiens, melanoma cell): Specifically, 14-3-3 binds to p90(rsk)-phosphorylated ser?_??_ Of capic?_A thereby modulating dna binding to its hmg (high-mobility group) box, whereas erk phosphorylations prevent binding of a c-terminal nls (nuclear localization sequence) to importin ?4 (kpna3))[...] These results suggest that erk phosphorylation of ser1382 and ser1409 masks the nls and prevents its binding to kpna3
- MAPK3 (Mitogen-activated protein kinase 3) down-regulates [this protein] by phosphorylation at Ser1409 (SAPEDPTsPKRKMRR).
  Evidence (PMID 21087211; Homo sapiens, melanoma cell): Specifically, 14-3-3 binds to p90(rsk)-phosphorylated ser?_??_ Of capic?_A thereby modulating dna binding to its hmg (high-mobility group) box, whereas erk phosphorylations prevent binding of a c-terminal nls (nuclear localization sequence) to importin ?4 (kpna3)[...] These results suggest that erk phosphorylation of ser1382 and ser1409 masks the nls and prevents its binding to kpna3
- RPS6K (protein family: RPS6KA5, RPS6KA4, RPS6KA3, RPS6KA2, RPS6KA1) down-regulates [this protein] by phosphorylation at Ser173 (PGKRRTQsLSALPKE).
  Evidence (PMID 21087211; Homo sapiens, melanoma cell): Specifically, 14-3-3 binds to p90(rsk)-phosphorylated ser?_??_ Of capic?_A thereby modulating dna binding to its hmg (high-mobility group) box, whereas erk phosphorylations prevent binding of a c-terminal nls (nuclear localization sequence) to importin ?4 (kpna3)
- RPS6KA1 (Ribosomal protein S6 kinase alpha-1) down-regulates [this protein] by phosphorylation at Ser173 (PGKRRTQsLSALPKE).
  Evidence (PMID 21087211; Homo sapiens, melanoma cell): Specifically, 14-3-3 binds to p90(rsk)-phosphorylated ser?_??_ Of capic?_A thereby modulating dna binding to its hmg (high-mobility group) box, whereas erk phosphorylations prevent binding of a c-terminal nls (nuclear localization sequence) to importin ?4 (kpna3)
- RPS6KA3 (Ribosomal protein S6 kinase alpha-3) down-regulates [this protein] by phosphorylation at Ser173 (PGKRRTQsLSALPKE).
  Evidence (PMID 21087211; Homo sapiens, melanoma cell): Specifically, 14-3-3 binds to p90(rsk)-phosphorylated ser?_??_ Of capic?_A thereby modulating dna binding to its hmg (high-mobility group) box, whereas erk phosphorylations prevent binding of a c-terminal nls (nuclear localization sequence) to importin ?4 (kpna3)

Regulated entity: CIC
Identifier: Q96RK0
Protein name: Protein capicua homolog